Category: Leukemia, Lymphocytic, Acute, L2
Organism: Homo sapiens
Source: DisGeNet, disease

Members (49):
- ABCB1, ABL1, ARID5B, ARNT, BCR, CASP8, CDK6, CDKN2A, CEBPE, CRLF2, CYP1A2, CYP1B1, CYP2C8, DUX4, EPHX1, ERG, ETV6, FLT3, FPGS, GNB1, HCK, HLF, HOXD4, IDH1, IKZF1, IKZF2, IKZF3, KMT2A, MTHFR, MTRR, NAT2, NBN, NQO1, NSD2, NT5C2, NUP214, P2RY8, PAG1, PAX5, PRDM14, RB1, RUNX1, SLC19A1, TAL1, TAL2, TCF3, TP53, VPREB1, XRCC1